1-18:0-2-18:1-phosphatidylethanolamine (cpd25140) in ModelSEED biochemistry

formula C41H80NO8P, charge 0, mass 745.0; SMILES CCCCCCCC/C=C\CCCCCCCC(=O)O[C@H](COC(=O)CCCCCCCCCCCCCCCCC)COP(=O)([O-])OCC[NH3+]; InChIKey JQKOHRZNEOQNJE-DJEJVYNPSA-N

Synonyms: 1-octadecanoyl-2-(9Z)-octadecenoyl-sn-glycero-3-phosphoethanolamine zwitterion; 1-octadecanoyl-2-(9Z-octadecenoyl)-sn-glycero-3-phosphoethanolamine; 1-stearoyl-2-oleoyl-GPE; 1-stearoyl-2-oleoyl-GPE (18:0/18:1); 18:0-18:1-PE; 2-azaniumylethyl (2R)-2-[(9Z)-octadec-9-enoyloxy]-3-(stearoyloxy)propyl phosphate; 2-azaniumylethyl (2R)-3-(octadecanoyloxy)-2-[(9Z)-octadec-9-enoyloxy]propyl phosphate; GPE(18:0/18:1)

MetaCyc CPD-8289; ChEBI 75038

Formed in:
- H2O [inside] + ATP [inside] + 1-18:0-2-18:1-phosphatidylethanolamine [inside] => ADP [inside] + Phosphate [inside] + H+ [inside] + 1-18:0-2-18:1-phosphatidylethanolamine [outside] (rxn18248, EC 3.6.3.1)
- H+ + 1-18:0-2-18:1-phosphatidylserine => CO2 + 1-18:0-2-18:1-phosphatidylethanolamine (rxn36964, EC 4.1.1.65)
- Oleoyl-CoA + 1-acyl-sn-glycero-3-phosphoethanolamine (n-C18:0) <=> CoA + 1-18:0-2-18:1-phosphatidylethanolamine (rxn50670)
- strcoa + 2-(9Z-octadecenoyl)-sn-glycero-3-phosphoethanolamine <=> CoA + 1-18:0-2-18:1-phosphatidylethanolamine (rxn56951)
Consumed in:
- L-Serine + 1-18:0-2-18:1-phosphatidylethanolamine <=> Aminoethanol + 1-18:0-2-18:1-phosphatidylserine (rxn23681, EC 2.7.8.29)